Marseillevirus putative superfamily II helicase
KEGG ortholog K26899

[Functional classification]
- KEGG Orthology (KO) > Not Included in Pathway or Brite > Unclassified: genetic information processing > Viral proteins
